Sphingolipid metabolism: steps and enzymes across species (part 2 of 2)

Class: Lipid metabolism. Curated in 46 organisms.

- Ceramide synthase 6 (EC 2.3.1.-, 2.3.1.291, 2.3.1.24), 2 proteins: a sphingoid base + hexadecanoyl-CoA = an N-hexadecanoyl-sphingoid base + CoA + H(+); sphinganine + hexadecanoyl-CoA = N-hexadecanoylsphinganine + CoA + H(+); hexadecasphinganine + hexadecanoyl-CoA = N-hexadecanoylhexadecasphinganine + CoA + H(+); sphing-4-enine + hexadecanoyl-CoA = N-hexadecanoylsphing-4-enine + CoA + H(+); sphinganine + tetradecanoyl-CoA = N-(tetradecanoyl)-sphinganine + CoA + H(+); sphinganine + octadecanoyl-CoA = N-(octadecanoyl)-sphinganine + CoA + H(+); sphing-4-enine + a fatty acyl-CoA = an N-acylsphing-4-enine + CoA + H(+); sphinganine + a fatty acyl-CoA = an N-acylsphinganine + CoA + H(+); sphinga-4E,14Z-dienine + hexadecanoyl-CoA = N-hexadecanoyl-sphinga-4E,14Z-dienine + CoA + H(+); (4R)-hydroxysphinganine + hexadecanoyl-CoA = N-hexadecanoyl-(4R)-hydroxysphinganine + CoA + H(+)
- Sphingolipid C9-methyltransferase (EC 2.1.1.317), 2 proteins: a (4E,8E)-4-sphinga-4,8-dienine ceramide + S-adenosyl-L-methionine = a 9-methyl-(4E,8E)-sphinga-4,8-dienine ceramide + S-adenosyl-L-homocysteine + H(+)
- Long chain base biosynthesis protein 2a (EC 2.3.1.50), 2 proteins: L-serine + hexadecanoyl-CoA + H(+) = 3-oxosphinganine + CO2 + CoA
- Long chain base biosynthesis protein 2b (EC 2.3.1.50), 2 proteins: L-serine + hexadecanoyl-CoA + H(+) = 3-oxosphinganine + CO2 + CoA
- Putative neutral sphingomyelinase (EC 3.1.4.12), 2 proteins: an N-(acyl)-sphingosylphosphocholine + H2O = an N-acyl-sphingoid base + phosphocholine + H(+); a sphingomyelin + H2O = phosphocholine + an N-acylsphing-4-enine + H(+); an N-acyl-15-methylhexadecasphing-4-enine-1-phosphocholine + H2O = an N-acyl-15-methylhexadecasphing-4-enine + phosphocholine + H(+)
- Acid ceramidase (EC 3.5.1.23), 2 proteins: an N-acyl-sphingoid base + H2O = a sphingoid base + a fatty acid; an N-acylsphing-4-enine + H2O = sphing-4-enine + a fatty acid; an N-acyl-15-methylhexadecasphing-4-enine + H2O = 15-methylhexadecasphing-4-enine + a fatty acid
- Alkaline ceramidase 2 (EC 3.5.1.-, 3.5.1.23), 2 proteins: N-(15Z-tetracosenoyl)-sphing-4-enine + H2O = (15Z)-tetracosenoate + sphing-4-enine; N-eicosanoyl-sphing-4-enine + H2O = eicosanoate + sphing-4-enine; N-octadecanoylsphing-4-enine + H2O = sphing-4-enine + octadecanoate; N-hexadecanoylsphing-4-enine + H2O = sphing-4-enine + hexadecanoate; N-tetradecanoylsphing-4-enine + H2O = sphing-4-enine + tetradecanoate; N-dodecanoylsphing-4-enine + H2O = dodecanoate + sphing-4-enine; N-tetracosanoyl-sphing-4-enine + H2O = tetracosanoate + sphing-4-enine; N-(hexanoyl)sphing-4-enine + H2O = hexanoate + sphing-4-enine; N-(9Z-octadecenoyl)-sphing-4-enine + H2O = sphing-4-enine + (9Z)-octadecenoate; an N-acylsphing-4-enine + H2O = sphing-4-enine + a fatty acid; an N-acylsphinganine + H2O = sphinganine + a fatty acid
- Ceramide synthase 5 (EC 2.3.1.291, 2.3.1.24), 2 proteins: a sphingoid base + hexadecanoyl-CoA = an N-hexadecanoyl-sphingoid base + CoA + H(+); sphinganine + hexadecanoyl-CoA = N-hexadecanoylsphinganine + CoA + H(+); hexadecasphinganine + hexadecanoyl-CoA = N-hexadecanoylhexadecasphinganine + CoA + H(+); sphing-4-enine + hexadecanoyl-CoA = N-hexadecanoylsphing-4-enine + CoA + H(+); 2-hydroxyhexadecanoyl-CoA + sphinganine = N-(2-hydroxyhexadecanoyl)-sphinganine + CoA + H(+); sphinganine + tetradecanoyl-CoA = N-(tetradecanoyl)-sphinganine + CoA + H(+); sphinganine + octadecanoyl-CoA = N-(octadecanoyl)-sphinganine + CoA + H(+); sphinganine + (9Z)-octadecenoyl-CoA = N-(9Z-octadecenoyl)-sphinganine + CoA + H(+); sphing-4-enine + a fatty acyl-CoA = an N-acylsphing-4-enine + CoA + H(+); sphinganine + a fatty acyl-CoA = an N-acylsphinganine + CoA + H(+); sphinga-4E,14Z-dienine + hexadecanoyl-CoA = N-hexadecanoyl-sphinga-4E,14Z-dienine + CoA + H(+); (4R)-hydroxysphinganine + hexadecanoyl-CoA = N-hexadecanoyl-(4R)-hydroxysphinganine + CoA + H(+)
- Inositol phosphosphingolipids phospholipase C (EC 3.1.4.-), 2 proteins
- Putative sphingolipid delta(4)-desaturase (EC 1.14.19.17), 1 protein: an N-acyl-15-methylhexadecasphinganine + 2 Fe(II)-[cytochrome b5] + O2 + 2 H(+) = an N-acyl-4-hydroxy-15-methylhexadecasphinganine + 2 Fe(III)-[cytochrome b5] + H2O; an N-acyl-15-methylhexadecasphinganine + 2 Fe(II)-[cytochrome b5] + O2 + 2 H(+) = an N-acyl-15-methylhexadecasphing-4-enine + 2 Fe(III)-[cytochrome b5] + 2 H2O; an N-acylsphinganine + 2 Fe(II)-[cytochrome b5] + O2 + 2 H(+) = an N-acylsphing-4-enine + 2 Fe(III)-[cytochrome b5] + 2 H2O
- Alkaline ceramidase (EC 3.5.1.23), 1 protein: an N-acyl-sphingoid base + H2O = a sphingoid base + a fatty acid; an N-acylsphing-4-enine + H2O = sphing-4-enine + a fatty acid; an N-acyl-15-methylhexadecasphing-4-enine + H2O = 15-methylhexadecasphing-4-enine + a fatty acid
- Sphingomyelin phosphodiesterase 1 (EC 3.1.4.12), 1 protein: a sphingomyelin + H2O = phosphocholine + an N-acylsphing-4-enine + H(+); an N-acyl-15-methylhexadecasphing-4-enine-1-phosphocholine + H2O = an N-acyl-15-methylhexadecasphing-4-enine + phosphocholine + H(+)
- Putative sphingomyelin phosphodiesterase asm-3 (EC 3.1.4.12), 1 protein: an N-(acyl)-sphingosylphosphocholine + H2O = an N-acyl-sphingoid base + phosphocholine + H(+); a sphingomyelin + H2O = phosphocholine + an N-acylsphing-4-enine + H(+); an N-acyl-15-methylhexadecasphing-4-enine-1-phosphocholine + H2O = an N-acyl-15-methylhexadecasphing-4-enine + phosphocholine + H(+)
- Ceramide kinase 1 (EC 2.7.1.138), 1 protein: an N-acylsphing-4-enine + ATP = an N-acylsphing-4-enine 1-phosphate + ADP + H(+); an N-acyl-15-methylhexadecasphing-4-enine + ATP = an N-acyl-15-methylhexadecasphing-4-enine-1-phosphate + ADP + H(+)
- Ceramide glucosyltransferase 1 (EC 2.4.1.80), 1 protein: an N-acylsphing-4-enine + UDP-alpha-D-glucose = a beta-D-glucosyl-(1<->1')-N-acylsphing-4-enine + UDP + H(+); an N-acyl-15-methylhexadecasphing-4-enine + UDP-alpha-D-glucose = an N-acyl-1-beta-D-glucosyl-15-methylhexadecasphing-4-enine + UDP + H(+)
- Ceramide glucosyltransferase 2 (EC 2.4.1.80), 1 protein: an N-acylsphing-4-enine + UDP-alpha-D-glucose = a beta-D-glucosyl-(1<->1')-N-acylsphing-4-enine + UDP + H(+); an N-acyl-15-methylhexadecasphing-4-enine + UDP-alpha-D-glucose = an N-acyl-1-beta-D-glucosyl-15-methylhexadecasphing-4-enine + UDP + H(+)
- Ceramide glucosyltransferase 3 (EC 2.4.1.80), 1 protein: an N-acylsphing-4-enine + UDP-alpha-D-glucose = a beta-D-glucosyl-(1<->1')-N-acylsphing-4-enine + UDP + H(+); an N-acyl-15-methylhexadecasphing-4-enine + UDP-alpha-D-glucose = an N-acyl-1-beta-D-glucosyl-15-methylhexadecasphing-4-enine + UDP + H(+)
- Putative glucosylceramidase 1 (EC 3.2.1.45), 1 protein: a beta-D-glucosylceramide + H2O = an N-acyl-sphingoid base + D-glucose; a beta-D-glucosyl-(1<->1')-N-acylsphing-4-enine + H2O = an N-acylsphing-4-enine + D-glucose; an N-acyl-1-beta-D-glucosyl-15-methylhexadecasphing-4-enine + H2O = an N-acyl-15-methylhexadecasphing-4-enine + D-glucose
- Putative glucosylceramidase 2 (EC 3.2.1.45), 1 protein: a beta-D-glucosylceramide + H2O = an N-acyl-sphingoid base + D-glucose; a beta-D-glucosyl-(1<->1')-N-acylsphing-4-enine + H2O = an N-acylsphing-4-enine + D-glucose; an N-acyl-1-beta-D-glucosyl-15-methylhexadecasphing-4-enine + H2O = an N-acyl-15-methylhexadecasphing-4-enine + D-glucose
- Putative glucosylceramidase 3 (EC 3.2.1.45), 1 protein: a beta-D-glucosylceramide + H2O = an N-acyl-sphingoid base + D-glucose; a beta-D-glucosyl-(1<->1')-N-acylsphing-4-enine + H2O = an N-acylsphing-4-enine + D-glucose; an N-acyl-1-beta-D-glucosyl-15-methylhexadecasphing-4-enine + H2O = an N-acyl-15-methylhexadecasphing-4-enine + D-glucose
- Putative glucosylceramidase 4 (EC 3.2.1.45), 1 protein: a beta-D-glucosylceramide + H2O = an N-acyl-sphingoid base + D-glucose; a beta-D-glucosyl-(1<->1')-N-acylsphing-4-enine + H2O = an N-acylsphing-4-enine + D-glucose; an N-acyl-1-beta-D-glucosyl-15-methylhexadecasphing-4-enine + H2O = an N-acyl-15-methylhexadecasphing-4-enine + D-glucose
- Ceramide synthase hyl-1 (EC 2.3.1.297), 1 protein: a very long-chain fatty acyl-CoA + a sphingoid base = an N-(very-long-chain fatty acyl)-sphingoid base + CoA + H(+); 15-methylhexadecasphinganine + a fatty acyl-CoA = an N-acyl-15-methylhexadecasphinganine + CoA + H(+); sphinganine + a fatty acyl-CoA = an N-acylsphinganine + CoA + H(+); sphinganine + tetradecanoyl-CoA = N-(tetradecanoyl)-sphinganine + CoA + H(+); hexacosanoyl-CoA + sphinganine = N-hexacosanoylsphinganine + CoA + H(+)
- Ceramide synthase hyl-2 (EC 2.3.1.297), 1 protein: a very long-chain fatty acyl-CoA + a sphingoid base = an N-(very-long-chain fatty acyl)-sphingoid base + CoA + H(+); sphinganine + a fatty acyl-CoA = an N-acylsphinganine + CoA + H(+); docosanoyl-CoA + sphinganine = N-docosanoylsphinganine + CoA + H(+); sphinganine + tetradecanoyl-CoA = N-(tetradecanoyl)-sphinganine + CoA + H(+); eicosanoyl-CoA + sphinganine = N-eicosanoylsphinganine + CoA + H(+); 15-methylhexadecasphinganine + a fatty acyl-CoA = an N-acyl-15-methylhexadecasphinganine + CoA + H(+)
- Probable ceramide synthase lagr-1 (EC 2.3.1.-), 1 protein: a sphingoid base + a fatty acyl-CoA = an N-acyl-sphingoid base + CoA + H(+); 15-methylhexadecasphinganine + a fatty acyl-CoA = an N-acyl-15-methylhexadecasphinganine + CoA + H(+); sphinganine + a fatty acyl-CoA = an N-acylsphinganine + CoA + H(+)
- Phosphatidylcholine:ceramide cholinephosphotransferase 1 (EC 2.7.8.27), 1 protein: an N-acylsphing-4-enine + a 1,2-diacyl-sn-glycero-3-phosphocholine = a sphingomyelin + a 1,2-diacyl-sn-glycerol; an N-acyl-15-methylhexadecasphing-4-enine + a 1,2-diacyl-sn-glycero-3-phosphocholine = an N-acyl-15-methylhexadecasphing-4-enine-1-phosphocholine + a 1,2-diacyl-sn-glycerol
- Phosphatidylcholine:ceramide cholinephosphotransferase 2 (EC 2.7.8.27), 1 protein: an N-acylsphing-4-enine + a 1,2-diacyl-sn-glycero-3-phosphocholine = a sphingomyelin + a 1,2-diacyl-sn-glycerol; an N-acyl-15-methylhexadecasphing-4-enine + a 1,2-diacyl-sn-glycero-3-phosphocholine = an N-acyl-15-methylhexadecasphing-4-enine-1-phosphocholine + a 1,2-diacyl-sn-glycerol
- Putative phosphatidylcholine:ceramide cholinephosphotransferase 3 (EC 2.7.8.27), 1 protein: an N-acyl-sphingoid base + a 1,2-diacyl-sn-glycero-3-phosphocholine = an N-(acyl)-sphingosylphosphocholine + a 1,2-diacyl-sn-glycerol; an N-acylsphing-4-enine + a 1,2-diacyl-sn-glycero-3-phosphocholine = a sphingomyelin + a 1,2-diacyl-sn-glycerol; an N-acyl-15-methylhexadecasphing-4-enine + a 1,2-diacyl-sn-glycero-3-phosphocholine = an N-acyl-15-methylhexadecasphing-4-enine-1-phosphocholine + a 1,2-diacyl-sn-glycerol
- Sphingosine kinase 1 (EC 2.7.1.91), 1 protein: a sphingoid base + ATP = a sphingoid 1-phosphate + ADP + H(+); 15-methylhexadecasphing-4-enine + ATP = 15-methylhexadecasphing-4-enine 1-phosphate + ADP + H(+); 15-methylhexadecasphinganine + ATP = 15-methylhexadecasphinganine 1-phosphate + ADP + H(+)
- Putative sphingolipid delta(4)-desaturase/C4-monooxygenase (EC 1.14.18.5, 1.14.19.17), 1 protein: an N-acyl-15-methylhexadecasphinganine + 2 Fe(II)-[cytochrome b5] + O2 + 2 H(+) = an N-acyl-4-hydroxy-15-methylhexadecasphinganine + 2 Fe(III)-[cytochrome b5] + H2O; an N-acyl-15-methylhexadecasphinganine + 2 Fe(II)-[cytochrome b5] + O2 + 2 H(+) = an N-acyl-15-methylhexadecasphing-4-enine + 2 Fe(III)-[cytochrome b5] + 2 H2O; a dihydroceramide + 2 Fe(II)-[cytochrome b5] + O2 + 2 H(+) = a phytoceramide + 2 Fe(III)-[cytochrome b5] + H2O; an N-acylsphinganine + 2 Fe(II)-[cytochrome b5] + O2 + 2 H(+) = an N-acylsphing-4-enine + 2 Fe(III)-[cytochrome b5] + 2 H2O; N-octanoylsphinganine + 2 Fe(II)-[cytochrome b5] + O2 + 2 H(+) = N-octanoyl-4-hydroxysphinganine + 2 Fe(III)-[cytochrome b5] + H2O; an N-acylsphinganine + 2 Fe(II)-[cytochrome b5] + O2 + 2 H(+) = an N-acyl-(4R)-4-hydroxysphinganine + 2 Fe(III)-[cytochrome b5] + H2O
- Neutral ceramidase (EC 3.5.1.23), 1 protein: an N-acylsphing-4-enine + H2O = sphing-4-enine + a fatty acid; N-dodecanoylsphing-4-enine + H2O = dodecanoate + sphing-4-enine
- 3-dehydrosphinganine reductase (EC 1.1.1.102), 1 protein: sphinganine + NADP(+) = 3-oxosphinganine + NADPH + H(+)
- Acid ceramidase (EC 3.5.1.23, 3.5.1.109, 3.5.1.-), 1 protein: an N-acylsphing-4-enine + H2O = sphing-4-enine + a fatty acid; a beta-D-glucosyl-(1<->1')-N-acylsphing-4-enine + H2O = beta-D-glucosyl-(1<->1)-sphing-4-enine + a fatty acid; a globoside Gb3Cer + H2O = a lysoGb3 + a fatty acid; a globoside Gb3Cer (d18:1(4E)) + H2O = a lysoGb3(d18:1(4E)) + a fatty acid; N-dodecanoylsphing-4-enine + H2O = dodecanoate + sphing-4-enine; N-tetradecanoylsphing-4-enine + H2O = sphing-4-enine + tetradecanoate; N-hexadecanoylsphing-4-enine + H2O = sphing-4-enine + hexadecanoate; N-octadecanoylsphing-4-enine + H2O = sphing-4-enine + octadecanoate; N-dodecanoyl-(4R)-hydroxysphinganine + H2O = (4R)-hydroxysphinganine + dodecanoate; N-(dodecanoyl)-sphinganine + H2O = dodecanoate + sphinganine; N-(acetyl)-sphing-4-enine + H2O = sphing-4-enine + acetate; N-(hexanoyl)sphing-4-enine + H2O = hexanoate + sphing-4-enine; N-octanoylsphing-4-enine + H2O = octanoate + sphing-4-enine; N-(9Z-octadecenoyl)-sphing-4-enine + H2O = sphing-4-enine + (9Z)-octadecenoate; N-dodecanoylethanolamine + H2O = dodecanoate + ethanolamine
- Probable acyl carrier protein CCNA_01221, 1 protein
- Putative acyl-CoA synthetase CCNA_01223 (EC 6.2.1.-), 1 protein
- Bacterial ceramide synthase (EC 2.3.1.-), 1 protein: 3-oxosphinganine + a fatty acyl-CoA = N-acyl-3-oxosphinganine + CoA + H(+); 3-oxosphinganine + tetradecanoyl-CoA = N-tetradecanoyl-3-oxosphinganine + CoA + H(+); 3-oxosphinganine + hexadecanoyl-CoA = N-hexadecanoyl-3-oxosphinganine + CoA + H(+); 3-oxosphinganine + (9Z)-hexadecenoyl-CoA = N-(9Z-hexadecenoyl)-3-oxosphinganine + CoA + H(+); 3-oxosphinganine + octanoyl-CoA = N-octanoyl-3-oxosphinganine + CoA + H(+); 3-oxosphinganine + decanoyl-CoA = N-decanoyl-3-oxosphinganine + CoA + H(+); 3-oxosphinganine + dodecanoyl-CoA = N-dodecanoyl-3-oxosphinganine + CoA + H(+); 3-oxosphinganine + octadecanoyl-CoA = N-octadecanoyl-3-oxosphinganine + CoA + H(+); 3-oxosphinganine + eicosanoyl-CoA = N-eicosanoyl-3-oxosphinganine + CoA + H(+); 3-oxosphinganine + docosanoyl-CoA = N-docosanoyl-3-ketodihydrosphingosine + CoA + H(+); 3-oxosphinganine + tetracosanoyl-CoA = N-tetracosanoyl-3-oxosphinganine + CoA + H(+)
- Ceramide hydroxylase, 1 protein
- Ceramide reductase (EC 1.-.-.-), 1 protein: N-acyl-3-oxosphinganine + NADH + H(+) = an N-acylsphinganine + NAD(+)
- Sphingolipid C9-methyltransferase 1 (EC 2.1.1.317), 1 protein: a (4E,8E)-4-sphinga-4,8-dienine ceramide + S-adenosyl-L-methionine = a 9-methyl-(4E,8E)-sphinga-4,8-dienine ceramide + S-adenosyl-L-homocysteine + H(+)
- Sphingolipid C9-methyltransferase 2 (EC 2.1.1.317), 1 protein: a (4E,8E)-4-sphinga-4,8-dienine ceramide + S-adenosyl-L-methionine = a 9-methyl-(4E,8E)-sphinga-4,8-dienine ceramide + S-adenosyl-L-homocysteine + H(+)
- Serine palmitoyltransferase small subunit A-A, 1 protein
- Serine palmitoyltransferase small subunit A-B, 1 protein
- Ceramide glucosyltransferase-A (EC 2.4.1.80), 1 protein: an N-acylsphing-4-enine + UDP-alpha-D-glucose = a beta-D-glucosyl-(1<->1')-N-acylsphing-4-enine + UDP + H(+); UDP-alpha-D-xylose + an N-acylsphing-4-enine = a beta-D-xylosyl-(1<->1')-N-acylsphing-4-enine + UDP + H(+); N-(9Z-octadecenoyl)-sphing-4-enine + UDP-alpha-D-xylose = beta-D-xylosyl-(1<->1')-N-(9Z-octadecenoyl)-sphing-4-enine + UDP + H(+)
- Ceramide glucosyltransferase-B (EC 2.4.1.80), 1 protein: an N-acylsphing-4-enine + UDP-alpha-D-glucose = a beta-D-glucosyl-(1<->1')-N-acylsphing-4-enine + UDP + H(+); UDP-alpha-D-xylose + an N-acylsphing-4-enine = a beta-D-xylosyl-(1<->1')-N-acylsphing-4-enine + UDP + H(+); N-(9Z-octadecenoyl)-sphing-4-enine + UDP-alpha-D-xylose = beta-D-xylosyl-(1<->1')-N-(9Z-octadecenoyl)-sphing-4-enine + UDP + H(+)
- PIGF/3-ketodihydrosphingosine reductase fusion protein (EC 1.1.1.102), 1 protein: sphinganine + NADP(+) = 3-oxosphinganine + NADPH + H(+)
- Sphingolipid 10-desaturase (EC 1.14.19.19), 1 protein: a (4E,8E)-4-sphinga-4,8-dienine ceramide + 2 Fe(II)-[cytochrome b5] + O2 + 2 H(+) = an N-acyl-(4E,8E,10E)-sphingatrienine + 2 Fe(III)-[cytochrome b5] + 2 H2O
- Sphingolipid C9-methyltransferase A (EC 2.1.1.317), 1 protein: a (4E,8E)-4-sphinga-4,8-dienine ceramide + S-adenosyl-L-methionine = a 9-methyl-(4E,8E)-sphinga-4,8-dienine ceramide + S-adenosyl-L-homocysteine + H(+)
- Sphingolipid C9-methyltransferase B (EC 2.1.1.317), 1 protein: a (4E,8E)-4-sphinga-4,8-dienine ceramide + S-adenosyl-L-methionine = a 9-methyl-(4E,8E)-sphinga-4,8-dienine ceramide + S-adenosyl-L-homocysteine + H(+)
- 3-ketodihydrosphingosine reductase tsc10 (EC 1.1.1.102), 1 protein: sphinganine + NADP(+) = 3-oxosphinganine + NADPH + H(+)
- Sphingosine-1-phosphate lyase (EC 4.1.2.-, 4.1.2.27), 1 protein: sphinganine 1-phosphate = hexadecanal + phosphoethanolamine; (4R)-hydroxysphinganine 1-phosphate = (2R)-hydroxyhexadecanal + phosphoethanolamine
- Ceramide synthase LAC1 (EC 2.3.1.297), 1 protein: a very long-chain fatty acyl-CoA + a sphingoid base = an N-(very-long-chain fatty acyl)-sphingoid base + CoA + H(+); hexacosanoyl-CoA + sphinganine = N-hexacosanoylsphinganine + CoA + H(+); eicosanoyl-CoA + sphinganine = N-eicosanoylsphinganine + CoA + H(+); sphinganine + a fatty acyl-CoA = an N-acylsphinganine + CoA + H(+); (4R)-hydroxysphinganine + a fatty acyl-CoA = an N-acyl-(4R)-4-hydroxysphinganine + CoA + H(+)
- Ceramide synthase LAG1 (EC 2.3.1.297), 1 protein: a very long-chain fatty acyl-CoA + a sphingoid base = an N-(very-long-chain fatty acyl)-sphingoid base + CoA + H(+); hexacosanoyl-CoA + sphinganine = N-hexacosanoylsphinganine + CoA + H(+); tetracosanoyl-CoA + sphinganine = N-tetracosanoylsphinganine + CoA + H(+); eicosanoyl-CoA + sphinganine = N-eicosanoylsphinganine + CoA + H(+); sphinganine + a fatty acyl-CoA = an N-acylsphinganine + CoA + H(+); (4R)-hydroxysphinganine + a fatty acyl-CoA = an N-acyl-(4R)-4-hydroxysphinganine + CoA + H(+)
- Long chain base biosynthesis protein 1 (EC 2.3.1.50), 1 protein: L-serine + hexadecanoyl-CoA + H(+) = 3-oxosphinganine + CO2 + CoA
- 3-dehydrosphinganine reductase TSC10A (EC 1.1.1.102), 1 protein: sphinganine + NADP(+) = 3-oxosphinganine + NADPH + H(+)
- 3-dehydrosphinganine reductase TSC10B (EC 1.1.1.102), 1 protein: sphinganine + NADP(+) = 3-oxosphinganine + NADPH + H(+)
- 3-ketodihydrosphingosine reductase ksrA (EC 1.1.1.102), 1 protein: sphinganine + NADP(+) = 3-oxosphinganine + NADPH + H(+)
- Sphingomyelinase DDB_G0288017 (EC 3.1.4.12), 1 protein: a sphingomyelin + H2O = phosphocholine + an N-acylsphing-4-enine + H(+)
- 3-ketodihydrosphingosine reductase gsl-3 (EC 1.1.1.102), 1 protein: sphinganine + NADP(+) = 3-oxosphinganine + NADPH + H(+)
- Long chain base biosynthesis protein 2c (EC 2.3.1.50), 1 protein: L-serine + hexadecanoyl-CoA + H(+) = 3-oxosphinganine + CO2 + CoA
- Long chain base biosynthesis protein 2d (EC 2.3.1.50), 1 protein: L-serine + hexadecanoyl-CoA + H(+) = 3-oxosphinganine + CO2 + CoA
- Long chain base biosynthesis protein 1b (EC 2.3.1.50), 1 protein: L-serine + hexadecanoyl-CoA + H(+) = 3-oxosphinganine + CO2 + CoA
- Long chain base biosynthesis protein 1a (EC 2.3.1.50), 1 protein: L-serine + hexadecanoyl-CoA + H(+) = 3-oxosphinganine + CO2 + CoA
- Long chain base biosynthesis protein 1c (EC 2.3.1.50), 1 protein: L-serine + hexadecanoyl-CoA + H(+) = 3-oxosphinganine + CO2 + CoA
